# Probable kynurenine--oxoglutarate transaminase BNA3 (BNA3, YJL060W, UniProt P47039); also called Biosynthesis of nicotinic acid protein 3, Kynurenine aminotransferase

Organism: Saccharomyces cerevisiae S288C
EC: 2.6.1.7
Location: Cytoplasm. Mitochondrion
General function: Involved in 1-aminocyclopropane-1-carboxylate synthase activity
Specific function: Catalyzes the irreversible transamination of the L- tryptophan metabolite L-kynurenine to form kynurenic acid (KA)

## Reactions
Pyruvic acid + L-Glutamic acid => Oxoglutaric acid + L-Alanine
water + N-Formyl-L-kynurenine => Formic acid + L-Kynurenine + hydron

## Pathways
L-alanine metabolism (PW002373); Tryptophan metabolism (PW002442); Tryptophan metabolism (ec00380)

## Metabolites
4-(2-Aminophenyl)-2,4-dioxobutanoic acid; Oxoglutaric acid; L-Alanine; Pyruvic acid; L-Glutamic acid; L-Kynurenine; Formic acid; N-Formyl-L-kynurenine; hydron; water

## Gene Ontology
Function: catalytic activity; transferase activity; lyase activity; binding; transferase activity, transferring nitrogenous groups; cofactor binding; pyridoxal phosphate binding; carbon-sulfur lyase activity; 1-aminocyclopropane-1-carboxylate synthase activity
Process: metabolic process; biosynthetic process

## References
PMID 8641269, PMID 14562095, PMID 14562106, PMID 18407956, PMID 18205391